MNXR199366: reaction in the MetaNetX namespace

Reaction: a 6-diazo-5-oxo-L-norleucyl-[6-diazo-5-oxo-L-norleucine-carrier protein] + acetate = an N-acetyl-6-diazo-5-oxo-L-norleucyl-[6-diazo-5-oxo-L-norleucine-carrier protein] + H2O
Mass and charge balanced.
Compounds:
- a 6-diazo-5-oxo-L-norleucyl-[6-diazo-5-oxo-L-norleucine-carrier protein] (MNXM1562849; metacycM:DON-DON-Carrier-Proteins), C20H33N6O10PS*2, charge 0, SMILES [*]N[C@@H](COP(=O)([O-])OCC(C)(C)[C@@H](O)C(=O)NCCC(=O)NCCSC(=O)[C@@H]([NH3+])CCC(=O)C=[N+]=[N-])C([*])=O
- acetate (MNXM26; chebi:30089), C2H3O2, charge -1, SMILES CC(=O)[O-]
- an N-acetyl-6-diazo-5-oxo-L-norleucyl-[6-diazo-5-oxo-L-norleucine-carrier protein] (MNXM1563004; metacycM:N-Ac-DON-DON-Carrier-Proteins), C22H34N6O11PS*2, charge -1, SMILES [*]N[C@@H](COP(=O)([O-])OCC(C)(C)[C@@H](O)C(=O)NCCC(=O)NCCSC(=O)[C@H](CCC(=O)C=[N+]=[N-])NC(C)=O)C([*])=O
- H2O (WATER; mnx:WATER), H2O, charge 0, SMILES [H]O[H]
EC numbers: 3.5.1

The same reaction in each source database:
- MetaCyc RXN-22522: an N-acetyl-6-diazo-5-oxo-L-norleucyl-[6-diazo-5-oxo-L-norleucine-carrier protein] + H2O => a 6-diazo-5-oxo-L-norleucyl-[6-diazo-5-oxo-L-norleucine-carrier protein] + acetate
